Target: CCNB2+CDK1
Organism: Homo sapiens
Identifier: complex of O95067_P06493

Regulation collected from pathway and interaction resources:
- Signalling regulators without a cited paper, each activates CCNB2+CDK1: CDC25B, CDC25C [KEGG-MEDICUS]
- Signalling regulators without a cited paper, each inhibits CCNB2+CDK1: CDKN1A, WEE1 [KEGG-MEDICUS]

Intercellular roles and location: intracellular